Genotype-driven metabolic reprogramming in cancer
Applications of Metabolomics to Study Cancer Metabolism. Akash K. Kaushik, et al. Biochim Biophys Acta Rev Cancer. 2018 Aug;1870(1):2-14. PMC6193562, Figure 2

a. Non-small cell lung cancer (NSCLC) with concomitant mutations in KRAS and LKB1 use an unusual form of pyrimidine biosynthesis initiated by carbamoylphosphate synthetase-1 (CPS1). NSCLC with mutations in KRAS and p53 display glucose-dependent glutathione (GSH) biosynthesis. b. KRAS-mutant pancreatic ductal adenocarcinoma (PDAC) requires MAPK signaling to regulate glucose flux into the hexosamine biosynthesis pathway (HBP) and non-oxidative pentose phosphate pathway (Non-Oxidative PPP). These pathways contribute to protein glycosylation and nucleic acid synthesis, respectively.

Candidate Homo sapiens genes, from OCR of the figure and alias matching: STK11, MAPK13, TP53, MAPK11, MAPK9, KRAS, CPS1, MAPK3, MAPK12, MAPK8, MAPK1, MAPK10, MAPK14
